Organism: Saccharomyces cerevisiae S288C
EC: 6.1.1.1
Location: Cytoplasm. Nucleus.
General function: Involved in nucleotide binding
Specific function: Catalyzes the attachment of tyrosine to tRNA(Tyr) in a two-step reaction:tyrosine is first activated by ATP to form Tyr- AMP and then transferred to the acceptor end of tRNA(Tyr). The specificity determinants on tRNA(Tyr) are the base pair C1-G72, the discriminator residue A73, and the three anticodon bases G34, U35 and A36. Also involved in nuclear tRNA export

Reactions
L-Tyrosine + Adenosine triphosphate + tRNA(Tyr) => Adenosine monophosphate + Pyrophosphate + Tyr-tRNA(Tyr)

Metabolites
Adenosine monophosphate; Adenosine triphosphate; Pyrophosphate; L-Tyrosine

Gene Ontology
Component: cell part; intracellular part; cytoplasm
Function: ligase activity; binding; nucleoside binding; purine nucleoside binding; adenyl nucleotide binding; tyrosine-tRNA ligase activity; adenyl ribonucleotide binding; ATP binding; ligase activity, forming carbon-oxygen bonds; ligase activity, forming aminoacyl-tRNA and related compounds; catalytic activity; aminoacyl-tRNA ligase activity; nucleotide binding
Process: macromolecule metabolic process; cellular macromolecule metabolic process; RNA metabolic process; ncRNA metabolic process; biosynthetic process; tRNA metabolic process; tRNA aminoacylation; tRNA aminoacylation for protein translation; macromolecule biosynthetic process; cellular macromolecule biosynthetic process; translation; tyrosyl-tRNA aminoacylation; metabolic process

References
PMID 8509419, PMID 9294037, PMID 9133739, PMID 9169869, PMID 7995524, PMID 328277, PMID 3535890, PMID 10588711, PMID 10677221, PMID 11410349, PMID 11530018, PMID 11359929, PMID 11875433, PMID 14562095, PMID 14562106, PMID 18407956

Protein: Tyrosyl-tRNA synthetase, cytoplasmic (TYS1, YGR185C, UniProt P36421); also called Tyrosyl--tRNA ligase, TyrRS